pathway: Fatty Acids, Lipids, and Isoprenoids

ModelSEED model template for archaea, version 6. Each reaction is followed by the functional roles that bring it into a model.

NADPH + H+ + 4-methyl-trans-hex-2-enoyl-ACP => NADP + 4-methyl-hexanoyl-ACP (rxn05362; conditional)
  requires: Enoyl-[acyl-carrier-protein] reductase [NADPH] (EC 1.3.1.10)
NADPH + H+ + 6-methyl-trans-oct-2-enoyl-ACP => NADP + 6-methyl-octanoyl-ACP (rxn05366; conditional)
  requires: Enoyl-[acyl-carrier-protein] reductase [NADPH] (EC 1.3.1.10)
NADPH + H+ + 8-methyl-trans-dec-2-enoyl-ACP => NADP + 8-methyl-decanoyl-ACP (rxn05370; conditional)
  requires: Enoyl-[acyl-carrier-protein] reductase [NADPH] (EC 1.3.1.10)
NADPH + H+ + 10-methyl-trans-dodec-2-enoyl-ACP => NADP + 10-methyl-dodecanoyl-ACP (rxn05374; conditional)
  requires: Enoyl-[acyl-carrier-protein] reductase [NADPH] (EC 1.3.1.10)
NADPH + H+ + 12-methyl-trans-tetra-dec-2-enoyl-ACP => NADP + 12-methyl-tetra-decanoyl-ACP (rxn05378; conditional)
  requires: Enoyl-[acyl-carrier-protein] reductase [NADPH] (EC 1.3.1.10)
NADPH + H+ + 14-methyl-trans-hexa-dec-2-enoyl-ACP => NADP + 14-methyl-hexa-decanoyl-ACP (rxn05382; conditional)
  requires: Enoyl-[acyl-carrier-protein] reductase [NADPH] (EC 1.3.1.10)
NADPH + H+ + 5-methyl-trans-hex-2-enoyl-ACP => NADP + 5-methyl-hexanoyl-ACP (rxn05387; conditional)
  requires: Enoyl-[acyl-carrier-protein] reductase [NADPH] (EC 1.3.1.10)
NADPH + H+ + 7-methyl-trans-oct-2-enoyl-ACP => NADP + 7-methyl-octanoyl-ACP (rxn05391; conditional)
  requires: Enoyl-[acyl-carrier-protein] reductase [NADPH] (EC 1.3.1.10)
NADPH + H+ + 9-methyl-trans-dec-2-enoyl-ACP => NADP + 9-methyl-decanoyl-ACP (rxn05395; conditional)
  requires: Enoyl-[acyl-carrier-protein] reductase [NADPH] (EC 1.3.1.10)
NADPH + H+ + 11-methyl-trans-dodec-2-enoyl-ACP => NADP + 11-methyl-dodecanoyl-ACP (rxn05399; conditional)
  requires: Enoyl-[acyl-carrier-protein] reductase [NADPH] (EC 1.3.1.10)
NADPH + H+ + 13-methyl-trans-tetra-dec-2-enoyl-ACP => NADP + 13-methyl-tetra-decanoyl-ACP (rxn05403; conditional)
  requires: Enoyl-[acyl-carrier-protein] reductase [NADPH] (EC 1.3.1.10)
NADPH + H+ + 15-methyl-trans-hexa-dec-2-enoyl-ACP => NADP + 15-methyl-hexa-decanoyl-ACP (rxn05407; conditional)
  requires: Enoyl-[acyl-carrier-protein] reductase [NADPH] (EC 1.3.1.10)
NADPH + H+ + 4-methyl-trans-pent-2-enoyl-ACP => NADP + 4-methyl-pentanoyl-ACP (rxn05412; conditional)
  requires: Enoyl-[acyl-carrier-protein] reductase [NADPH] (EC 1.3.1.10)
NADPH + H+ + 6-methyl-trans-hept-2-enoyl-ACP => NADP + 6-methyl-heptanoyl-ACP (rxn05416; conditional)
  requires: Enoyl-[acyl-carrier-protein] reductase [NADPH] (EC 1.3.1.10)
NADPH + H+ + 8-methyl-trans-non-2-enoyl-ACP => NADP + 8-methyl-nonanoyl-ACP (rxn05420; conditional)
  requires: Enoyl-[acyl-carrier-protein] reductase [NADPH] (EC 1.3.1.10)
NADPH + H+ + 10-methyl-trans-undec-2-enoyl-ACP => NADP + 10-methyl-undecanoyl-ACP (rxn05424; conditional)
  requires: Enoyl-[acyl-carrier-protein] reductase [NADPH] (EC 1.3.1.10)
NADPH + H+ + 12-methyl-trans-tridec-2-enoyl-ACP => NADP + 12-methyl-tridecanoyl-ACP (rxn05428; conditional)
  requires: Enoyl-[acyl-carrier-protein] reductase [NADPH] (EC 1.3.1.10)
NADPH + H+ + 14-methyl-trans-pentadec-2-enoyl-ACP => NADP + 14-methyl-pentadecanoyl-ACP (rxn05432; conditional)
  requires: Enoyl-[acyl-carrier-protein] reductase [NADPH] (EC 1.3.1.10)
NADH + H+ + 4-methyl-trans-hex-2-enoyl-ACP => NAD + 4-methyl-hexanoyl-ACP (rxn05433; conditional)
  requires: Enoyl-[acyl-carrier-protein] reductase [NADH] (EC 1.3.1.9)
NADH + H+ + 6-methyl-trans-oct-2-enoyl-ACP => NAD + 6-methyl-octanoyl-ACP (rxn05434; conditional)
  requires: Enoyl-[acyl-carrier-protein] reductase [NADH] (EC 1.3.1.9)
NADH + H+ + 8-methyl-trans-dec-2-enoyl-ACP => NAD + 8-methyl-decanoyl-ACP (rxn05435; conditional)
  requires: Enoyl-[acyl-carrier-protein] reductase [NADH] (EC 1.3.1.9)
NADH + H+ + 10-methyl-trans-dodec-2-enoyl-ACP => NAD + 10-methyl-dodecanoyl-ACP (rxn05436; conditional)
  requires: Enoyl-[acyl-carrier-protein] reductase [NADH] (EC 1.3.1.9)
NADH + H+ + 12-methyl-trans-tetra-dec-2-enoyl-ACP => NAD + 12-methyl-tetra-decanoyl-ACP (rxn05437; conditional)
  requires: Enoyl-[acyl-carrier-protein] reductase [NADH] (EC 1.3.1.9)
NADH + H+ + 14-methyl-trans-hexa-dec-2-enoyl-ACP => NAD + 14-methyl-hexa-decanoyl-ACP (rxn05438; conditional)
  requires: Enoyl-[acyl-carrier-protein] reductase [NADH] (EC 1.3.1.9)
NADH + H+ + 5-methyl-trans-hex-2-enoyl-ACP => NAD + 5-methyl-hexanoyl-ACP (rxn05439; conditional)
  requires: Enoyl-[acyl-carrier-protein] reductase [NADH] (EC 1.3.1.9)
NADH + H+ + 7-methyl-trans-oct-2-enoyl-ACP => NAD + 7-methyl-octanoyl-ACP (rxn05440; conditional)
  requires: Enoyl-[acyl-carrier-protein] reductase [NADH] (EC 1.3.1.9)
NADH + H+ + 9-methyl-trans-dec-2-enoyl-ACP => NAD + 9-methyl-decanoyl-ACP (rxn05441; conditional)
  requires: Enoyl-[acyl-carrier-protein] reductase [NADH] (EC 1.3.1.9)
NADH + H+ + 11-methyl-trans-dodec-2-enoyl-ACP => NAD + 11-methyl-dodecanoyl-ACP (rxn05442; conditional)
  requires: Enoyl-[acyl-carrier-protein] reductase [NADH] (EC 1.3.1.9)
NADH + H+ + 13-methyl-trans-tetra-dec-2-enoyl-ACP => NAD + 13-methyl-tetra-decanoyl-ACP (rxn05443; conditional)
  requires: Enoyl-[acyl-carrier-protein] reductase [NADH] (EC 1.3.1.9)
NADH + H+ + 15-methyl-trans-hexa-dec-2-enoyl-ACP => NAD + 15-methyl-hexa-decanoyl-ACP (rxn05444; conditional)
  requires: Enoyl-[acyl-carrier-protein] reductase [NADH] (EC 1.3.1.9)
NADH + H+ + 4-methyl-trans-pent-2-enoyl-ACP => NAD + 4-methyl-pentanoyl-ACP (rxn05445; conditional)
  requires: Enoyl-[acyl-carrier-protein] reductase [NADH] (EC 1.3.1.9)
NADH + H+ + 6-methyl-trans-hept-2-enoyl-ACP => NAD + 6-methyl-heptanoyl-ACP (rxn05446; conditional)
  requires: Enoyl-[acyl-carrier-protein] reductase [NADH] (EC 1.3.1.9)
NADH + H+ + 8-methyl-trans-non-2-enoyl-ACP => NAD + 8-methyl-nonanoyl-ACP (rxn05447; conditional)
  requires: Enoyl-[acyl-carrier-protein] reductase [NADH] (EC 1.3.1.9)
NADH + H+ + 10-methyl-trans-undec-2-enoyl-ACP => NAD + 10-methyl-undecanoyl-ACP (rxn05448; conditional)
  requires: Enoyl-[acyl-carrier-protein] reductase [NADH] (EC 1.3.1.9)
NADH + H+ + 12-methyl-trans-tridec-2-enoyl-ACP => NAD + 12-methyl-tridecanoyl-ACP (rxn05449; conditional)
  requires: Enoyl-[acyl-carrier-protein] reductase [NADH] (EC 1.3.1.9)
NADH + H+ + 14-methyl-trans-pentadec-2-enoyl-ACP => NAD + 14-methyl-pentadecanoyl-ACP (rxn05450; conditional)
  requires: Enoyl-[acyl-carrier-protein] reductase [NADH] (EC 1.3.1.9)
NADPH + H+ + trans-Octodec-2-enoyl-ACP => NADP + Octodecanoyl-ACP (rxn05463; conditional)
  requires: Enoyl-[acyl-carrier-protein] reductase [NADPH] (EC 1.3.1.10) OR Enoyl-[acyl-carrier-protein] reductase [NADPH, Si-specific] (EC 1.3.1.10) OR Enoyl-[acyl-carrier-protein] reductase [NADPH] (EC 1.3.1.104), FabL
NADH + H+ + trans-Octodec-2-enoyl-ACP => NAD + Octodecanoyl-ACP (rxn05464; conditional)
  requires: Enoyl-[acyl-carrier-protein] reductase [NADH] (EC 1.3.1.9)
H2O + CDP-1,2-didodecanoylglycerol => CMP + H+ + 1,2-didodecanoyl-sn-glycerol 3-phosphate (rxn08199; conditional)
  requires: CDP-diacylglycerol pyrophosphatase (EC 3.6.1.26)
H2O + 1,2-didodecanoyl-sn-glycerol 3-phosphate <=> H+ + ddca + 2-dodecanoyl-sn-glycerol 3-phosphate (rxn09123; conditional)
  requires: Phospholipase A1 precursor (EC 3.1.1.32, EC 3.1.1.4)
H2O + CDP-1,2-ditetradecanoylglycerol => CMP + H+ + 1,2-ditetradecanoyl-sn-glycerol 3-phosphate (rxn08200; conditional)
  requires: CDP-diacylglycerol pyrophosphatase (EC 3.6.1.26)
H2O + 1,2-ditetradecanoyl-sn-glycerol 3-phosphate <=> H+ + Myristic acid + 2-tetradecanoyl-sn-glycerol 3-phosphate (rxn09124; conditional)
  requires: Phospholipase A1 precursor (EC 3.1.1.32, EC 3.1.1.4)
H+ [extracellular] + Myristic acid [extracellular] <=> H+ [cytosol] + Myristic acid [cytosol] (rxn10163; conditional)
  requires: Long-chain fatty acid transport protein
H2O + CDP-1,2-ditetradec-7-enoylglycerol => CMP + H+ + 1,2-ditetradec-7-enoyl-sn-glycerol 3-phosphate (rxn08201; conditional)
  requires: CDP-diacylglycerol pyrophosphatase (EC 3.6.1.26)
H2O + 1,2-ditetradec-7-enoyl-sn-glycerol 3-phosphate => H+ + tetradecenoate + 2-tetradec-7-enoyl-sn-glycerol 3-phosphate (rxn09125; conditional)
  requires: Phospholipase A1 precursor (EC 3.1.1.32, EC 3.1.1.4)
H2O + CDP-1,2-dihexadecanoylglycerol => CMP + H+ + 1,2-dihexadecanoyl-sn-glycerol 3-phosphate (rxn08202; conditional)
  requires: CDP-diacylglycerol pyrophosphatase (EC 3.6.1.26)
H2O + 1,2-dihexadecanoyl-sn-glycerol 3-phosphate <=> H+ + Palmitate + 2-hexadecanoyl-sn-glycerol 3-phosphate (rxn09126; conditional)
  requires: Phospholipase A1 precursor (EC 3.1.1.32, EC 3.1.1.4)
H+ [extracellular] + Palmitate [extracellular] <=> H+ [cytosol] + Palmitate [cytosol] (rxn10162; conditional)
  requires: Long-chain fatty acid transport protein
H2O + CDP-1,2-dihexadec-9-enoylglycerol => CMP + H+ + 1,2-dihexadec-9-enoyl-sn-glycerol 3-phosphate (rxn08203; conditional)
  requires: CDP-diacylglycerol pyrophosphatase (EC 3.6.1.26)
H2O + 1,2-dihexadec-9-enoyl-sn-glycerol 3-phosphate <=> H+ + hexadecenoate + 2-hexadec-9-enoyl-sn-glycerol 3-phosphate (rxn09127; conditional)
  requires: Phospholipase A1 precursor (EC 3.1.1.32, EC 3.1.1.4)
H2O + CDP-1,2-dioctadecanoylglycerol => CMP + H+ + 1,2-dioctadecanoyl-sn-glycerol 3-phosphate (rxn08204; conditional)
  requires: CDP-diacylglycerol pyrophosphatase (EC 3.6.1.26)
H2O + 1,2-dioctadecanoyl-sn-glycerol 3-phosphate <=> H+ + ocdca + 2-octadecanoyl-sn-glycerol 3-phosphate (rxn09128; conditional)
  requires: Phospholipase A1 precursor (EC 3.1.1.32, EC 3.1.1.4) OR Phospholipase A1 (EC 3.1.1.32) (EC 3.1.1.4)
H+ [extracellular] + ocdca [extracellular] <=> H+ [cytosol] + ocdca [cytosol] (rxn10161; conditional)
  requires: Long-chain fatty acid transport protein
H2O + CDP-1,2-dioctadec-11-enoylglycerol => CMP + H+ + 1,2-dioctadec-11-enoyl-sn-glycerol 3-phosphate (rxn08205; conditional)
  requires: CDP-diacylglycerol pyrophosphatase (EC 3.6.1.26)
H2O + 1,2-dioctadec-11-enoyl-sn-glycerol 3-phosphate <=> H+ + octadecenoate + 2-octadec-11-enoyl-sn-glycerol 3-phosphate (rxn09129; conditional)
  requires: Phospholipase A1 precursor (EC 3.1.1.32, EC 3.1.1.4)
Carnitinyl-CoA <=> H2O + crotonobetainyl-CoA (rxn08258; conditional)
  requires: Carnitinyl-CoA dehydratase (EC 4.2.1.-) OR Carnitinyl-CoA dehydratase (EC 4.2.1.149)
ATP + 1,2-Diacyl-sn-glycerol didodecanoyl => ADP + 1,2-didodecanoyl-sn-glycerol 3-phosphate (rxn08294; conditional)
  requires: Diacylglycerol kinase (EC 2.7.1.107)
H2O + 1,2-didodecanoyl-sn-glycerol 3-phosphate <=> 2 H+ + ddca + 1-dodecanoyl-sn-glycerol 3-phosphate (rxn09144; conditional)
  requires: Phospholipase A1 precursor (EC 3.1.1.32, EC 3.1.1.4)
ATP + 1,2-Diacyl-sn-glycerol ditetradecanoyl => ADP + 1,2-ditetradecanoyl-sn-glycerol 3-phosphate (rxn08295; conditional)
  requires: Diacylglycerol kinase (EC 2.7.1.107)
H2O + 1,2-ditetradecanoyl-sn-glycerol 3-phosphate <=> 2 H+ + Myristic acid + 1-tetradecanoyl-sn-glycerol 3-phosphate (rxn09145; conditional)
  requires: Phospholipase A1 precursor (EC 3.1.1.32, EC 3.1.1.4)
ATP + 1,2-Diacyl-sn-glycerol ditetradec-7-enoyl => ADP + 1,2-ditetradec-7-enoyl-sn-glycerol 3-phosphate (rxn08296; conditional)
  requires: Diacylglycerol kinase (EC 2.7.1.107)
H2O + 1,2-ditetradec-7-enoyl-sn-glycerol 3-phosphate => H+ + tetradecenoate + 1-tetradec-7-enoyl-sn-glycerol 3-phosphate (rxn09146; conditional)
  requires: Phospholipase A1 precursor (EC 3.1.1.32, EC 3.1.1.4)
ATP + 1,2-Diacyl-sn-glycerol dihexadecanoyl => ADP + 1,2-dihexadecanoyl-sn-glycerol 3-phosphate (rxn08297; conditional)
  requires: Diacylglycerol kinase (EC 2.7.1.107)
H2O + 1,2-dihexadecanoyl-sn-glycerol 3-phosphate <=> H+ + Palmitate + 1-hexadecanoyl-sn-glycerol 3-phosphate (rxn09147; conditional)
  requires: Phospholipase A1 precursor (EC 3.1.1.32, EC 3.1.1.4)
ATP + 1,2-Diacyl-sn-glycerol dihexadec-9-enoyl => ADP + 1,2-dihexadec-9-enoyl-sn-glycerol 3-phosphate (rxn08298; conditional)
  requires: Diacylglycerol kinase (EC 2.7.1.107)
H2O + 1,2-dihexadec-9-enoyl-sn-glycerol 3-phosphate <=> H+ + hexadecenoate + 1-hexadec-9-enoyl-sn-glycerol 3-phosphate (rxn09148; conditional)
  requires: Phospholipase A1 precursor (EC 3.1.1.32, EC 3.1.1.4)
ATP + 1,2-Diacyl-sn-glycerol dioctadecanoyl => ADP + 1,2-dioctadecanoyl-sn-glycerol 3-phosphate (rxn08299; conditional)
  requires: Diacylglycerol kinase (EC 2.7.1.107)
H2O + 1,2-dioctadecanoyl-sn-glycerol 3-phosphate <=> 2 H+ + ocdca + 1-octadecanoyl-sn-glycerol 3-phosphate (rxn09149; conditional)
  requires: Phospholipase A1 precursor (EC 3.1.1.32, EC 3.1.1.4)
ATP + 1,2-Diacyl-sn-glycerol dioctadec-11-enoyl <=> ADP + 1,2-dioctadec-11-enoyl-sn-glycerol 3-phosphate (rxn08300; conditional)
  requires: Diacylglycerol kinase (EC 2.7.1.107)
H2O + 1,2-dioctadec-11-enoyl-sn-glycerol 3-phosphate <=> H+ + octadecenoate + 1-octadec-11-enoyl-sn-glycerol 3-phosphate (rxn09150; conditional)
  requires: Phospholipase A1 precursor (EC 3.1.1.32, EC 3.1.1.4)
H2O + Phosphatidylglycerophosphate didodecanoyl => Phosphate + H+ + Phosphatidylglycerol didodecanoyl (rxn09101; conditional)
  requires: Phosphatidylglycerophosphatase A (EC 3.1.3.27) OR Phosphatidylglycerophosphatase B (EC 3.1.3.27)
H2O + Phosphatidylglycerol didodecanoyl <=> H+ + ddca + 2-Acyl-sn-glycero-3-phosphoglycerol dodecanoyl (rxn09137; conditional)
  requires: Phospholipase A1 precursor (EC 3.1.1.32, EC 3.1.1.4)
H2O + Phosphatidylglycerophosphate ditetradecanoyl => Phosphate + H+ + Phosphatidylglycerol ditetradecanoyl (rxn09102; conditional)
  requires: Phosphatidylglycerophosphatase A (EC 3.1.3.27) OR Phosphatidylglycerophosphatase B (EC 3.1.3.27)
H2O + Phosphatidylglycerol ditetradecanoyl <=> H+ + Myristic acid + 2-Acyl-sn-glycero-3-phosphoglycerol tetradecanoyl (rxn09138; conditional)
  requires: Phospholipase A1 precursor (EC 3.1.1.32, EC 3.1.1.4)
H2O + Phosphatidylglycerophosphate ditetradec-7-enoyl => Phosphate + H+ + Phosphatidylglycerol ditetradec-7-enoyl (rxn09103; conditional)
  requires: Phosphatidylglycerophosphatase A (EC 3.1.3.27) OR Phosphatidylglycerophosphatase B (EC 3.1.3.27)
H2O + Phosphatidylglycerol ditetradec-7-enoyl => H+ + tetradecenoate + 2-Acyl-sn-glycero-3-phosphoglycerol tetradec-7-enoyl (rxn09139; conditional)
  requires: Phospholipase A1 precursor (EC 3.1.1.32, EC 3.1.1.4)
H2O + Phosphatidylglycerophosphate dihexadecanoyl => Phosphate + H+ + Phosphatidylglycerol dihexadecanoyl (rxn09104; conditional)
  requires: Phosphatidylglycerophosphatase A (EC 3.1.3.27) OR Phosphatidylglycerophosphatase B (EC 3.1.3.27)
H2O + Phosphatidylglycerol dihexadecanoyl <=> H+ + Palmitate + 2-Acyl-sn-glycero-3-phosphoglycerol hexadecanoyl (rxn09140; conditional)
  requires: Phospholipase A1 precursor (EC 3.1.1.32, EC 3.1.1.4)
H2O + Phosphatidylglycerophosphate dihexadec-9-enoyl => Phosphate + H+ + Phosphatidylglycerol dihexadec-9-enoyl (rxn09105; conditional)
  requires: Phosphatidylglycerophosphatase A (EC 3.1.3.27) OR Phosphatidylglycerophosphatase B (EC 3.1.3.27)
H2O + Phosphatidylglycerol dihexadec-9-enoyl <=> H+ + hexadecenoate + 2-Acyl-sn-glycero-3-phosphoglycerol hexadec-9-enoyl (rxn09141; conditional)
  requires: Phospholipase A1 precursor (EC 3.1.1.32, EC 3.1.1.4)
H2O + Phosphatidylglycerophosphate dioctadecanoyl => Phosphate + H+ + Phosphatidylglycerol dioctadecanoyl (rxn09106; conditional)
  requires: Phosphatidylglycerophosphatase A (EC 3.1.3.27) OR Phosphatidylglycerophosphatase B (EC 3.1.3.27)
H2O + Phosphatidylglycerol dioctadecanoyl <=> H+ + ocdca + 2-Acyl-sn-glycero-3-phosphoglycerol octadecanoyl (rxn09142; conditional)
  requires: Phospholipase A1 precursor (EC 3.1.1.32, EC 3.1.1.4)
H2O + Phosphatidylglycerophosphate dioctadec-11-enoyl => Phosphate + H+ + Phosphatidylglycerol dioctadec-11-enoyl (rxn09107; conditional)
  requires: Phosphatidylglycerophosphatase A (EC 3.1.3.27) OR Phosphatidylglycerophosphatase B (EC 3.1.3.27)
H2O + Phosphatidylglycerol dioctadec-11-enoyl <=> H+ + octadecenoate + 2-Acyl-sn-glycero-3-phosphoglycerol octadec-11-enoyl (rxn09143; conditional)
  requires: Phospholipase A1 precursor (EC 3.1.1.32, EC 3.1.1.4)
H2O + phosphatidylethanolamine didodecanoyl <=> H+ + ddca + 2-Acyl-sn-glycero-3-phosphoethanolamine dodecanoyl (rxn09130; conditional)
  requires: Phospholipase A1 precursor (EC 3.1.1.32, EC 3.1.1.4)
H2O + phosphatidylethanolamine ditetradecanoyl <=> H+ + Myristic acid + 2-Acyl-sn-glycero-3-phosphoethanolamine tetradecanoyl (rxn09131; conditional)
  requires: Phospholipase A1 precursor (EC 3.1.1.32, EC 3.1.1.4)
H2O + phosphatidylethanolamine ditetradec-7-enoyl => H+ + tetradecenoate + 2-Acyl-sn-glycero-3-phosphoethanolamine tetradec-7-enoyl (rxn09132; conditional)
  requires: Phospholipase A1 precursor (EC 3.1.1.32, EC 3.1.1.4)
H2O + phosphatidylethanolamine dihexadecanoyl <=> H+ + Palmitate + 2-Acyl-sn-glycero-3-phosphoethanolamine (n-C16:0) (rxn09133; conditional)
  requires: Phospholipase A1 precursor (EC 3.1.1.32, EC 3.1.1.4)
H2O + phosphatidylethanolamine dihexadec-9enoyl <=> H+ + hexadecenoate + 2-Acyl-sn-glycero-3-phosphoethanolamine hexadec-9-enoyl (rxn09134; conditional)
  requires: Phospholipase A1 precursor (EC 3.1.1.32, EC 3.1.1.4)
H2O + phosphatidylethanolamine dioctadecanoyl <=> H+ + ocdca + 2-Acyl-sn-glycero-3-phosphoethanolamine (n-C18:0) (rxn09135; conditional)
  requires: Phospholipase A1 precursor (EC 3.1.1.32, EC 3.1.1.4)
H2O + phosphatidylethanolamine dioctadec-11-enoyl <=> H+ + octadecenoate + 2-Acyl-sn-glycero-3-phosphoethanolamine octadec-11-enoyl (rxn09136; conditional)
  requires: Phospholipase A1 precursor (EC 3.1.1.32, EC 3.1.1.4)
H2O + phosphatidylethanolamine didodecanoyl <=> H+ + ddca + 1-Acyl-sn-glycero-3-phosphoethanolamine dodecanoyl (rxn09151; conditional)
  requires: Phospholipase A1 precursor (EC 3.1.1.32, EC 3.1.1.4)
H2O + phosphatidylethanolamine ditetradecanoyl <=> H+ + Myristic acid + 1-Acyl-sn-glycero-3-phosphoethanolamine tetradecanoyl (rxn09152; conditional)
  requires: Phospholipase A1 precursor (EC 3.1.1.32, EC 3.1.1.4)
H2O + phosphatidylethanolamine ditetradec-7-enoyl => H+ + tetradecenoate + 1-Acyl-sn-glycero-3-phosphoethanolamine tetradec-7-enoyl (rxn09153; conditional)
  requires: Phospholipase A1 precursor (EC 3.1.1.32, EC 3.1.1.4)
H2O + phosphatidylethanolamine dihexadecanoyl <=> H+ + Palmitate + 1-Acyl-sn-glycero-3-phosphoethanolamine hexadecanoyl (rxn09154; conditional)
  requires: Phospholipase A1 precursor (EC 3.1.1.32, EC 3.1.1.4)
H2O + phosphatidylethanolamine dihexadec-9enoyl <=> H+ + hexadecenoate + 1-Acyl-sn-glycero-3-phosphoethanolamine hexadec-9-enoyl (rxn09155; conditional)
  requires: Phospholipase A1 precursor (EC 3.1.1.32, EC 3.1.1.4)
H2O + phosphatidylethanolamine dioctadecanoyl <=> 3 H+ + ocdca + L-2-Lysophosphatidylethanolamine (rxn09156; conditional)
  requires: Phospholipase A1 precursor (EC 3.1.1.32, EC 3.1.1.4)
H2O + phosphatidylethanolamine dioctadec-11-enoyl <=> H+ + L-2-Lysophosphatidylethanolamine + octadecenoate (rxn09157; conditional)
  requires: Phospholipase A1 precursor (EC 3.1.1.32, EC 3.1.1.4)
ATP + 1,2-Diisoheptadecanoyl-sn-glycerol <=> ADP + 1,2-diisoheptadecanoyl-sn-glycerol 3-phosphate (rxn10253; conditional)
  requires: Diacylglycerol kinase (EC 2.7.1.107)
ATP + 1,2-Dianteisoheptadecanoyl-sn-glycerol <=> ADP + 1,2-dianteisoheptadecanoyl-sn-glycerol 3-phosphate (rxn10254; conditional)
  requires: Diacylglycerol kinase (EC 2.7.1.107)
ATP + 1,2-Diisotetradecanoyl-sn-glycerol <=> ADP + 1,2-diisotetradecanoyl-sn-glycerol 3-phosphate (rxn10255; conditional)
  requires: Diacylglycerol kinase (EC 2.7.1.107)
ATP + 1,2-Diisopentadecanoyl-sn-glycerol <=> ADP + 1,2-diisopentadecanoyl-sn-glycerol 3-phosphate (rxn10256; conditional)
  requires: Diacylglycerol kinase (EC 2.7.1.107)
ATP + 1,2-Dianteisopentadecanoyl-sn-glycerol <=> ADP + 1,2-dianteisopentadecanoyl-sn-glycerol 3-phosphate (rxn10257; conditional)
  requires: Diacylglycerol kinase (EC 2.7.1.107)
ATP + 1,2-Diisohexadecanoyl-sn-glycerol => ADP + 1,2-diisohexadecanoyl-sn-glycerol 3-phosphate (rxn10258; conditional)
  requires: Diacylglycerol kinase (EC 2.7.1.107)
H2O + Diisoheptadecanoylphosphatidylglycerophosphate => Phosphate + H+ + Diisoheptadecanoylphosphatidylglycerol (rxn10265; conditional)
  requires: Phosphatidylglycerophosphatase A (EC 3.1.3.27) OR Phosphatidylglycerophosphatase B (EC 3.1.3.27)
2 Diisoheptadecanoylphosphatidylglycerol <=> Glycerol + Isoheptadecanoylcardiolipin (B. subtilis) (rxn10337; conditional)
  requires: Cardiolipin synthetase (EC 2.7.8.-)
H2O + Dianteisoheptadecanoylphosphatidylglycerophosphate => Phosphate + H+ + Dianteisoheptadecanoylphosphatidylglycerol (rxn10266; conditional)
  requires: Phosphatidylglycerophosphatase A (EC 3.1.3.27) OR Phosphatidylglycerophosphatase B (EC 3.1.3.27)
2 Dianteisoheptadecanoylphosphatidylglycerol <=> Glycerol + Anteisoheptadecanoylcardiolipin (B. subtilis) (rxn10338; conditional)
  requires: Cardiolipin synthetase (EC 2.7.8.-)
H2O + Diisotetradecanoylphosphatidylglycerophosphate => Phosphate + H+ + Diisotetradecanoylphosphatidylglycerol (rxn10267; conditional)
  requires: Phosphatidylglycerophosphatase A (EC 3.1.3.27) OR Phosphatidylglycerophosphatase B (EC 3.1.3.27)
2 Diisotetradecanoylphosphatidylglycerol <=> Glycerol + Isotetradecanoylcardiolipin (B. subtilis) (rxn10339; conditional)
  requires: Cardiolipin synthetase (EC 2.7.8.-)
H2O + Diisopentadecanoylphosphatidylglycerophosphate => Phosphate + H+ + Diisopentadecanoylphosphatidylglycerol (rxn10268; conditional)
  requires: Phosphatidylglycerophosphatase A (EC 3.1.3.27) OR Phosphatidylglycerophosphatase B (EC 3.1.3.27)
2 Diisopentadecanoylphosphatidylglycerol <=> Glycerol + Isopentadecanoylcardiolipin (B. subtilis) (rxn10340; conditional)
  requires: Cardiolipin synthetase (EC 2.7.8.-)
H2O + Dianteisopentadecanoylphosphatidylglycerophosphate => Phosphate + H+ + Dianteisopentadecanoylphosphatidylglycerol (rxn10269; conditional)
  requires: Phosphatidylglycerophosphatase A (EC 3.1.3.27) OR Phosphatidylglycerophosphatase B (EC 3.1.3.27)
2 Dianteisopentadecanoylphosphatidylglycerol <=> Glycerol + Anteisopentadecanoylcardiolipin (B. subtilis) (rxn10341; conditional)
  requires: Cardiolipin synthetase (EC 2.7.8.-)
H2O + Diisohexadecanoylphosphatidylglycerophosphate => Phosphate + H+ + Diisohexadecanoylphosphatidylglycerol (rxn10270; conditional)
  requires: Phosphatidylglycerophosphatase A (EC 3.1.3.27) OR Phosphatidylglycerophosphatase B (EC 3.1.3.27)
2 Diisohexadecanoylphosphatidylglycerol <=> Glycerol + Isohexadecanoylcardiolipin (B. subtilis) (rxn10342; conditional)
  requires: Cardiolipin synthetase (EC 2.7.8.-)
Isopentenyldiphosphate + all-trans-Heptaprenyl diphosphate => PPi + H+ + Farnesylfarnesylgeraniol (rxn12008; conditional)
  requires: Octaprenyl diphosphate synthase (EC 2.5.1.90) OR Solanesyl diphosphate synthase (EC 2.5.1.11)
Isopentenyldiphosphate + Farnesylfarnesylgeraniol => PPi + H+ + Solanesyl diphosphate (rxn05028; conditional)
  requires: Solanesyl diphosphate synthase (EC 2.5.1.11)
H+ [extracellular] + Acetoacetate [extracellular] <=> H+ [cytosol] + Acetoacetate [cytosol] (rxn05484; conditional)
  requires: Short chain fatty acids transporter
H+ [extracellular] + Butyrate [extracellular] <=> H+ [cytosol] + Butyrate [cytosol] (rxn05683; conditional)
  requires: Short chain fatty acids transporter
H2O + Phosphatidylglycerol didodecanoyl <=> H+ + ddca + 1-Acyl-sn-glycero-3-phosphoglycerol dodecanoyl (rxn09158; conditional)
  requires: Phospholipase A1 precursor (EC 3.1.1.32, EC 3.1.1.4)
H2O + Phosphatidylglycerol ditetradecanoyl <=> H+ + Myristic acid + 1-Acyl-sn-glycero-3-phosphoglycerol tetradecanoyl (rxn09159; conditional)
  requires: Phospholipase A1 precursor (EC 3.1.1.32, EC 3.1.1.4)
H2O + Phosphatidylglycerol ditetradec-7-enoyl => H+ + tetradecenoate + 1-Acyl-sn-glycero-3-phosphoglycerol tetradec-7-enoyl (rxn09160; conditional)
  requires: Phospholipase A1 precursor (EC 3.1.1.32, EC 3.1.1.4)
H2O + Phosphatidylglycerol dihexadecanoyl <=> H+ + Palmitate + 1-Acyl-sn-glycero-3-phosphoglycerol hexadecanoyl (rxn09161; conditional)
  requires: Phospholipase A1 precursor (EC 3.1.1.32, EC 3.1.1.4)
H2O + Phosphatidylglycerol dihexadec-9-enoyl <=> H+ + hexadecenoate + 1-Acyl-sn-glycero-3-phosphoglycerol hexadec-9-enoyl (rxn09162; conditional)
  requires: Phospholipase A1 precursor (EC 3.1.1.32, EC 3.1.1.4)
H2O + Phosphatidylglycerol dioctadecanoyl <=> H+ + ocdca + 1-Acyl-sn-glycero-3-phosphoglycerol octadecanoyl (rxn09163; conditional)
  requires: Phospholipase A1 precursor (EC 3.1.1.32, EC 3.1.1.4)
H2O + Phosphatidylglycerol dioctadec-11-enoyl <=> H+ + octadecenoate + 1-Acyl-sn-glycero-3-phosphoglycerol octadec-11-enoyl (rxn09164; conditional)
  requires: Phospholipase A1 precursor (EC 3.1.1.32, EC 3.1.1.4)
2 Phosphatidylglycerol dihexadecanoyl <=> Glycerol + Palmitoylcardiolipin (B. subtilis) (rxn10334; conditional)
  requires: Cardiolipin synthetase (EC 2.7.8.-)
2 Phosphatidylglycerol ditetradecanoyl <=> Glycerol + Myristoylcardiolipin (B. subtilis) (rxn10335; conditional)
  requires: Cardiolipin synthetase (EC 2.7.8.-)
2 Phosphatidylglycerol dioctadecanoyl <=> Glycerol + Stearoylcardiolipin (B. subtilis) (rxn10336; conditional)
  requires: Cardiolipin synthetase (EC 2.7.8.-) OR (Cardiolipin synthase (EC 2.7.8.-) bacterial type ClsB, has minor trans-phosphatidylation activity converting PE to PG AND Cardiolipin synthase (EC 2.7.8.-) phosphatidylethanolamine-utilizing, bacterial type ClsC)
(R)-3-Hydroxybutanoate [extracellular] <=> (R)-3-Hydroxybutanoate [cytosol] (rxn12405; conditional)
  requires: D-beta-hydroxybutyrate permease